MNXR155806: 1,4-Dihydroxy-2-naphthoate transport from peroxisome to plastid

Reaction: 1,4-dihydroxy-2-naphthoate (MNXM552) [side 1] = 1,4-dihydroxy-2-naphthoate (MNXM552) [side 2]
Mass and charge balanced. Transport between compartments.
Compounds:
- 1,4-dihydroxy-2-naphthoate (MNXM552; chebi:11173), C11H7O4, charge -1, SMILES O=C([O-])C1=C(O)C2=C(C=CC=C2)C(O)=C1

The same reaction in each source database:
- BiGG DHNAt_x (1,4-Dihydroxy-2-naphthoate transport from peroxisome to plastid): 1,4-Dihydroxy-2-naphthoate [chloroplast] = 1,4-Dihydroxy-2-naphthoate [peroxisome]
- VMH DHNAtex: 1,4-Dihydroxy-2-naphthoate [extracellular] => 1,4-Dihydroxy-2-naphthoate [periplasm]
- VMH tDHNA: 1,4-Dihydroxy-2-naphthoate [extracellular] => 1,4-Dihydroxy-2-naphthoate [cytosol]
- VMH tDHNApp: 1,4-Dihydroxy-2-naphthoate [periplasm] => 1,4-Dihydroxy-2-naphthoate [cytosol]
